tryptophanyl aminopeptidase
EC 3.4.11.17
Class: Hydrolases > Acting on peptide bonds (peptidases) > Aminopeptidases
Also called: tryptophan aminopeptidase; L-tryptophan aminopeptidase

[Reaction]
- Preferential release of N-terminal tryptophan

[Comment]
- From Trichosporon cutaneum. Also acts on L-tryptophanamide. Requires Mn2+

[History]
- EC 3.4.11.17 created 1989

[References]
- Iwayama A et al. Crystallization and characterization of a novel aminopeptidase from Trichosporon cutaneum. Agric Biol Chem 47:2483-2493 (1983)
